MNXR179471: RXN-5961

Reaction: NADP(+) + zeinoxanthin = (6'R)-beta,epsilon-carotene + O2 + NADPH
Not balanced or not checked.
Compounds:
- NADP(+) (MNXM5; chebi:58349), C21H25N7O17P3, charge -3, SMILES NC(=O)C1=CC=C[N+]([C@@H]2O[C@H](COP(=O)([O-])OP(=O)([O-])OC[C@H]3O[C@@H](N4C=NC5=C4N=CN=C5N)[C@H](OP(=O)([O-])[O-])[C@@H]3O)[C@@H](O)[C@H]2O)=C1
- zeinoxanthin (MNXM739741; chebi:65244), C40H56O, charge 0, SMILES CC1=CCCC(C)(C)[C@H]1/C=C/C(C)=C/C=C/C(C)=C/C=C/C=C(C)/C=C/C=C(C)/C=C/C1=C(C)C[C@@H](O)CC1(C)C
- (6'R)-beta,epsilon-carotene (MNXM731660; chebi:35147), C40H56, charge 0, SMILES CC1=CCCC(C)(C)[C@H]1/C=C/C(C)=C/C=C/C(C)=C/C=C/C=C(C)/C=C/C=C(C)/C=C/C1=C(C)CCCC1(C)C
- O2 (MNXM735438; chebi:15379), O2, charge 0, SMILES O=O
- NADPH (MNXM738702; chebi:57783), C21H26N7O17P3, charge -4, SMILES NC(=O)C1=CN([C@@H]2O[C@H](COP(=O)([O-])OP(=O)([O-])OC[C@H]3O[C@@H](N4C=NC5=C4N=CN=C5N)[C@H](OP(=O)([O-])[O-])[C@@H]3O)[C@@H](O)[C@H]2O)C=CC1

The same reaction in each source database:
- ModelSEED rxn30861 (RXN-5961; reac_838): NADPH + O2 + alpha-Carotene = NADP + Zeinoxanthin
